hsa-miR-2861
Homo sapiens, miRTarBase

Content: experimentally tested microRNA to target interactions; genes are those of the organism named

Repressed targets with strong evidence (3):
- AKT2 (AKT serine/threonine kinase 2): Luciferase reporter assay, Western blot (site CAGUUCUUCUUCAGGCCCC, GUGCUGCCUUCCAGGCCCC); PMID 27364926
- EGFR (epidermal growth factor receptor): Luciferase reporter assay, Western blot (site GAGUUCAUCCAGGCCCA, GAGUUCAUCCACCGCCA); PMID 27364926
- CCND1 (cyclin D1): Luciferase reporter assay, Western blot (site CCAUCUCGGGCACAGGCCCA, CCAUCUCGGGCACACCGCCA); PMID 27364926

Weak evidence from HITS-CLIP, PMID 19536157 (5):
TMEM174, INF2, NT5C, TMPRSS6, TMEM132E-DT

Weak evidence from HITS-CLIP, PMID 23313552 (7):
CEMIP2, CREB3L2, STX4, PARD3, ANKS4B, NFATC2IP, NDEL1

Weak evidence from HITS-CLIP, PMID 23824327 (8):
APAF1 CYCS DARS2 GRAMD1B MEI1 REEP2 SNRPD3 ZNF488

Weak evidence from HITS-CLIP, PMID 27418678 (1):
- PHETA1 (PH domain containing endocytic trafficking adaptor 1)

Weak evidence from HITS-CLIP, PMID 28735896 (2):
BCAS3 NRG2

Weak evidence from PAR-CLIP, PMID 20371350 (2):
SUPT16H, TXNIP

Weak evidence from PAR-CLIP, PMID 21572407 (3):
ABL2, EMB, SCD

Weak evidence from PAR-CLIP, PMID 22012620 (1):
FOXK2

Weak evidence from PAR-CLIP, PMID 22100165 (1):
TSTD2

Weak evidence from PAR-CLIP, PMID 22291592 (3):
GRK6 MYRF NEU3

Weak evidence from PAR-CLIP, PMID 23446348 (1):
- VDR (vitamin D receptor)

Weak evidence from PAR-CLIP, PMID 23592263 (11):
- BBC3 (BCL2 binding component 3)
- BICDL1 (BICD family like cargo adaptor 1)
- DCAF7 (DDB1 and CUL4 associated factor 7)
- EFHD2 (EF-hand domain family member D2)
- HIC2 (HIC ZBTB transcriptional repressor 2)
- LAMA5 (laminin subunit alpha 5)
- LY6E (lymphocyte antigen 6 family member E)
- MED16 (mediator complex subunit 16)
- NKX2-2 (NK2 homeobox 2)
- PPP6R1 (protein phosphatase 6 regulatory subunit 1)
- SHMT2 (serine hydroxymethyltransferase 2)

Weak evidence from PAR-CLIP, PMID 23708386 (1):
- ANKRD24 (ankyrin repeat domain 24)

Weak evidence from PAR-CLIP, PMID 24398324 (1):
- PHLDA3 (pleckstrin homology like domain family A member 3)

Weak evidence from PAR-CLIP, PMID 26701625 (14):
BAP1, CASKIN2, CLU, COLCA1, CTDSP1, LASP1, LIMK1, MAP2K3, MAPK8IP3, MRPS18A, MTSS2, PACS1, PPIB, ZNF175

Weak evidence from PAR-CLIP, PMID 27292025 (4):
- G6PC3 (glucose-6-phosphatase catalytic subunit 3)
- GIPC1 (GIPC PDZ domain containing family member 1)
- MTRNR2L1 (MT-RNR2 like 1 (pseudogene))
- RNF40 (ring finger protein 40)
